Fatty Acid Metabolism (SMP0000817, PW000796)

Organism: Escherichia coli
Category: Metabolite Pathway / Metabolic

Description:
Fatty acid metabolism is also known as beta-oxidation. During beta-oxidation, acetyl-CoA is produced which can be used in the citric acid cycle. When ATP is needed, ATP may be generated by increasing fatty acid metabolism. Therefore fatty acids constitute a large energy source for organisms since it can be a source of generated ATP when needed. Fatty acid metabolism is essentially the reverse reaction of fatty acid synthesis which is essential for cellular processes since the membrane is mostly made up of fatty acids.

Reactions and transport:
1. an (R)-3-hydroxydecanoyl-[acp] => Water + a trans-Δ2-decenoyl-[acp]; catalysed by 3-hydroxy-acyl-[acyl-carrier-protein] dehydratase (fabZ), 3-hydroxydecanoyl-[acp] dehydrase (fabA); EC 4.2.1.59
2. a trans-Δ2-decenoyl-[acp] => cis-Δ3-decenoyl-ACP; catalysed by 3-hydroxydecanoyl-[acp] dehydrase (fabA); EC 4.2.1.59
3. a malonyl-[acp] + Hydrogen Ion + cis-Δ3-decenoyl-ACP => a holo-[acyl-carrier protein] + 3-oxo-cis-Δ5-dodecenoyl-[acp] + Carbon dioxide; catalysed by KASI (fabB); EC 2.3.1.41
4. 3-oxo-cis-Δ5-dodecenoyl-[acp] + Hydrogen Ion + NADPH => NADP + a (3R)-hydroxy cis Δ5-dodecenoyl-[acp]; catalysed by 3-oxoacyl-[acyl-carrier-protein] reductase (fabG); EC 1.1.1.100
5. a (3R)-hydroxy cis Δ5-dodecenoyl-[acp] => Water + trans-Δ3-cis-Δ5-dodecenoyl-[acp]; catalysed by 3-hydroxy-acyl-[acyl-carrier-protein] dehydratase (fabZ)
6. NADH + Hydrogen Ion + trans-Δ3-cis-Δ5-dodecenoyl-[acp] => cis-Δ5-dodecenoyl-[acp] + NAD; catalysed by enoyl-[acyl-carrier-protein] reductase(NAD) (fabI); EC 1.3.1.9
7. a malonyl-[acp] + Hydrogen Ion + cis-Δ5-dodecenoyl-[acp] => a holo-[acyl-carrier protein] + a 3-oxo-cis-Δ7-tetradecenoyl-[acp] + Carbon dioxide; catalysed by KASI (fabB); EC 2.3.1.41
8. Hydrogen Ion + a 3-oxo-cis-Δ7-tetradecenoyl-[acp] + NADPH => a 3R-hydroxy cis Δ7-tetradecenoyl-[acp] + NADP; catalysed by 3-oxoacyl-[acyl-carrier-protein] reductase (fabG); EC 1.1.1.100
9. a 3R-hydroxy cis Δ7-tetradecenoyl-[acp] => Water + trans-Δ3-cis-Δ7-tetradecenoyl-[acp]; catalysed by (3R)-hydroxymyristoyl-[acyl-carrier-protein] dehydratase (fabZ); EC 4.2.1.59
10. NADH + Hydrogen Ion + trans-Δ3-cis-Δ7-tetradecenoyl-[acp] => NAD + cis-Δ7-tetradecenoyl-[acp]; catalysed by enoyl-[acyl-carrier-protein] reductase(NAD) (fabI); EC 1.3.1.9
11. a malonyl-[acp] + Hydrogen Ion + cis-Δ7-tetradecenoyl-[acp] => a holo-[acyl-carrier protein] + 3-oxo-cis-Δ9-hexadecenoyl-[acp] + Carbon dioxide; catalysed by KASI (fabB); EC 2.3.1.41
12. Hydrogen Ion + 3-oxo-cis-Δ9-hexadecenoyl-[acp] + NADPH => 3R-hydroxy cis Δ9-hexadecenoyl-[acp] + NADP; catalysed by 3-oxoacyl-[acyl-carrier-protein] reductase (fabG); EC 1.1.1.100
13. 3R-hydroxy cis Δ9-hexadecenoyl-[acp] => Water + trans-Δ3-cis-Δ9-hexadecenoyl-[acp]; catalysed by (3R)-hydroxymyristoyl-[acyl-carrier-protein] dehydratase (fabZ); EC 4.2.1.59
14. NADH + trans-Δ3-cis-Δ9-hexadecenoyl-[acp] + Hydrogen Ion => a palmitoleoyl-[acp] + NAD; catalysed by enoyl-[acyl-carrier-protein] reductase(NAD) (fabI); EC 1.3.1.9
15. a palmitoleoyl-[acp] + a malonyl-[acp] + Hydrogen Ion => a holo-[acyl-carrier protein] + 3-oxo-cis-vaccenoyl-[acp] + Carbon dioxide; catalysed by KASII (fabF); EC 2.3.1.179
16. 3-oxo-cis-vaccenoyl-[acp] + Hydrogen Ion + NADPH => NADP + (R)-3-hydroxy-cis-vaccenoyl-[acp]; catalysed by 3-oxoacyl-[acyl-carrier-protein] reductase (fabG); EC 1.1.1.100
17. (R)-3-hydroxy-cis-vaccenoyl-[acp] => Water + cis-vaccen-2-enoyl-[acp]; catalysed by (3R)-hydroxymyristoyl-[acyl-carrier-protein] dehydratase (fabZ); EC 4.2.1.59
18. NADH + cis-vaccen-2-enoyl-[acp] + Hydrogen Ion => a cis-vaccenoyl-[acp] + NAD; catalysed by enoyl-[acyl-carrier-protein] reductase(NAD) (fabI); EC 1.3.1.9
19. a cis-vaccenoyl-[acp] + Water => a holo-[acyl-carrier protein] + Hydrogen Ion + cis-Vaccenic acid; catalysed by multifunctional acyl-CoA thioesterase I and protease I and lysophospholipase L1 (tesA); EC 3.1.2.-
20. Transport: cis-Vaccenic acid [Periplasmic Space] => cis-Vaccenic acid [Cytosol]
21. Transport: cis-Vaccenic acid [Extracellular Space] => cis-Vaccenic acid [Periplasmic Space]
22. Water + a palmitoleoyl-[acp] => a holo-[acyl-carrier protein] + Hydrogen Ion + Palmitoleic acid; catalysed by multifunctional acyl-CoA thioesterase I and protease I and lysophospholipase L1 (tesA); EC 3.1.2.-
23. Transport: Palmitoleic acid [Extracellular Space] <=> Palmitoleic acid [Cytosol]; transporter: Outer membrane protein A (ompA)
24. Transport: Palmitoleic acid [Extracellular Space] => Palmitoleic acid [Periplasmic Space]
25. Transport: Palmitoleic acid [Periplasmic Space] => Palmitoleic acid [Cytosol]

Linked pathways:
Fatty Acid Biosynthesis (SMP0000919) via an (R)-3-hydroxydecanoyl-[acp], cis-Δ5-dodecenoyl-[acp]

Proteins:
Acyl-CoA thioesterase I (tesA, P0ADA1); trans-Δ3-cis-Δ7-tetradecenoyl-[acp]; trans-Δ3-cis-Δ9-hexadecenoyl-[acp]; (R)-3-hydroxy-cis-vaccenoyl-[acp]; 3-oxoacyl-[acyl-carrier-protein] synthase 1 (fabB, P0A953); Enoyl-[acyl-carrier-protein] reductase [NADH] (fabI, P0AEK4); 3-oxoacyl-[acyl-carrier-protein] reductase (fabG, P0AEK2); 3-hydroxydecanoyl-[acyl-carrier-protein] dehydratase (fabA, P0A6Q3); Outer membrane protein A (ompA, P0A910); 3-oxoacyl-[acyl-carrier-protein] synthase 2 (fabF, P0AAI5); trans-Δ3-cis-Δ5-dodecenoyl-[acp]; cis-Δ3-decenoyl-ACP; cis-vaccen-2-enoyl-[acp]; a cis-vaccenoyl-[acp]; cis-Δ5-dodecenoyl-[acp]; cis-Δ7-tetradecenoyl-[acp]; a palmitoleoyl-[acp]; a trans-Δ2-decenoyl-[acp]; an (R)-3-hydroxydecanoyl-[acp]; 3R-hydroxy cis Δ9-hexadecenoyl-[acp]; a 3-oxo-cis-Δ7-tetradecenoyl-[acp]; (3R)-hydroxymyristoyl-[acyl-carrier-protein] dehydratase (fabZ, P0A6Q6); 3-oxo-cis-vaccenoyl-[acp]; 3-oxo-cis-Δ5-dodecenoyl-[acp]; 3-oxo-cis-Δ9-hexadecenoyl-[acp]

Metabolites:
Carbon dioxide; Hydrogen Ion; NAD; NADH; NADP; NADPH; Palmitoleic acid; Water; a (3R)-hydroxy cis Δ5-dodecenoyl-[acp]; a 3R-hydroxy cis Δ7-tetradecenoyl-[acp]; a holo-[acyl-carrier protein]; a malonyl-[acp]; cis-Vaccenic acid

References:
PMID 7002930, PMID 6988423, PMID 4562402, PMID 7592873, PMID 8567624, PMID 8805534, PMID 15952903, PMID 3277952, PMID 9278503, PMID 16738553, PMID 2832401, PMID 1505031, PMID 8905232, PMID 3076376, PMID 9205837, PMID 14996818, PMID 1556094, PMID 1364817, PMID 8075395